Organism: Mus musculus
Source: UbiBrowser, known E3 ligase substrates

Substrates (3):
- Mylip (myosin regulatory light chain interacting protein): PMID 22199232
- Ldlr (low density lipoprotein receptor): PMID 22199232
- Lrp8 (low density lipoprotein receptor-related protein 8, apolipoprotein e receptor): PMID 22199232

E3 family: RING
E3 ubiquitin ligase: Mylip (myosin regulatory light chain interacting protein)
